# peroxisome
Organism: Homo sapiens
Source: LOCATE, location

Members (40):
ABCD3, ABCD4, ACAA1, ACAD11, ACBD5, ACOT2, ACOT4, ACOX2, ACOX3, DAO, DECR2, ECI2, EPHX2, ESRRA, GNPAT, HAO1, HAO2, HSD17B1, ITGA10, LONP2, MLYCD, MPV17L, NME4, NPHP3, P2RX2, PEX11A, PEX11B, PEX13, PEX14, PEX2, PEX26, PIPOX, PRDX5, RPS6KA4, SLC22A5, SLC25A17, SLC27A2, TOP6BL, TRIM37, TUBA8